Ortholog: cytochrome P450 family 2 subfamily D6
KEGG ortholog K17712
Symbol: CYP2D6
EC: 1.14.14.1

[Reactions catalysed]
* Morphine + [Oxidized NADPH---hemoprotein reductase] + Formaldehyde + H2O <=> Codeine + [Reduced NADPH---hemoprotein reductase] + Oxygen (R03697)
* Tamoxifen + NADPH + Oxygen + H+ <=> Hydroxytamoxifen + NADP+ + H2O (R08267)
* N-Desmethyltamoxifen + NADPH + Oxygen + H+ <=> Endoxifen + NADP+ + H2O (R08270)
* Citalopram <=> Demethylcitalopram (R08343)
* Citalopram <=> Citalopram N-oxide (R08344)
* Demethylcitalopram <=> Didemethylcitalopram (R08345)
* 4-(N-Nitrosomethylamino)-1-(3-pyridyl)-1-butanone + Oxygen + NADPH + H+ <=> 4-[(Hydroxymethyl)nitrosoamino]-1-(3-pyridinyl)-1-butanone + H2O + NADP+ (R09421)

[Pathways]
* Metabolism of xenobiotics by cytochrome P450 (map00980)
* Drug metabolism - cytochrome P450 (map00982)
* Endocrine resistance (map01522)
* Serotonergic synapse (map04726)

[Diseases]
* Poor drug metabolism (H01171)

[Functional classification]
* KEGG Orthology (KO) > Brite Hierarchies > Protein families: metabolism > Cytochrome P450
* Enzymes > 1. Oxidoreductases > 1.14  Acting on paired donors, with incorporation or reduction of molecular oxygen > 1.14.14  With reduced flavin or flavoprotein as one donor, and incorporation of one atom of oxygen into the other donor > 1.14.14.1  unspecific monooxygenase
* Cytochrome P450 > Cytochrome P450, animal type > CYP2 family

[Genes in model organisms]
* Homo sapiens (human): 107987478, CYP2D6, CYP2D7

[References]
* Gonzalez FJ et al. Human debrisoquine 4-hydroxylase (P450IID1): cDNA and deduced amino acid sequence and assignment of the CYP2D locus to chromosome 22. Genomics 2:174-9 (1988) PMID:3410476 [CYP2D6]
* Pai HV et al. A frameshift mutation and alternate splicing in human brain generate a functional form of the pseudogene cytochrome P4502D7 that demethylates codeine to morphine. J Biol Chem 279:27383-9 (2004) PMID:15051713 [CYP2D7]
* Igarashi T et al. Marmoset liver cytochrome P450s: study for expression and molecular cloning of their cDNAs. Arch Biochem Biophys 339:85-91 (1997) PMID:9056237 [CYP2D19]
